RCE1 (Homo sapiens): relations recorded in Comparative Toxicogenomics Database
This database curates links between chemicals and genes. Its gene-to-gene pairs are inferred by rule, often only because both genes are linked to the same chemical, so the cited papers may not show a direct effect.

RCE1 is affected by CGP 52608 [PMID 28238834]; Delta(9)-tetrahydrocannabinol [PMID 29691375]; N(alpha)-methyl-L-tryptophan [PMID 31054353]; aristolochic acid A [PMID 33212167]; cadmium atom [PMID 35301059]; copper(II) sulfate [PMID 19549813]; paracetamol [PMID 26690555]; temozolomide [PMID 31758290]; vanadyl sulfate [PMID 16330358].
RCE1 is in a complex with RORA.